# RFC2-RIalpha complex

Organism: Homo sapiens
Source: CORUM
Purification: two hybrid; coimmunoprecipitation; pull down
Reference: PMID 15655353

Subunits (2):
- PPP2R1A (protein phosphatase 2 scaffold subunit Aalpha): Serine/threonine-protein phosphatase 2A 65 kDa regulatory subunit A alpha isoform
- RFC2 (replication factor C subunit 2): Replication factor C subunit 2

Functions: protein binding
